Motor Neuron Disease
Organism: Homo sapiens
Source: DisGeNet, disease

Members (4):
PNPLA6, PRDX3, SOD1, VIM